Equation: a ubiquinone + NADH + 5 H(+)(in) = a ubiquinol + NAD(+) + 4 H(+)(out)
Left side:
- a ubiquinone: POLYMER:9565; formula C9H10O4(C5H8)n, charge (0)(0)n; polymer of CHEBI:16389
- NADH [NADH(2−)]: CHEBI:57945; formula C21H27N7O14P2, charge -2; SMILES NC(=O)C1=CN([C@@H]2O[C@H](COP(=O)([O-])OP(=O)([O-])OC[C@H]3O[C@@H](n4cnc5c(N)ncnc54)[C@H](O)[C@@H]3O)[C@@H](O)[C@H]2O)C=CC1
- 5 x H(+) [hydron] (inside): CHEBI:15378; formula H, charge 1; SMILES [H+]
Right side:
- a ubiquinol: POLYMER:9566; formula C9H12O4(C5H8)n, charge (0)(0)n; polymer of CHEBI:17976
- NAD(+) [NAD(1−)]: CHEBI:57540; formula C21H26N7O14P2, charge -1; SMILES NC(=O)c1ccc[n+]([C@@H]2O[C@H](COP(=O)([O-])OP(=O)([O-])OC[C@H]3O[C@@H](n4cnc5c(N)ncnc54)[C@H](O)[C@@H]3O)[C@@H](O)[C@H]2O)c1
- 4 x H(+) [hydron] (outside): CHEBI:15378; formula H, charge 1; SMILES [H+]
Status: approved, transport across a membrane, chemically balanced.
Specific form of: a quinone + NADH + 5 H(+)(in) = a quinol + NAD(+) + 4 H(+)(out) (RHEA:57888)

- Pan paniscus (Pygmy chimpanzee) (Bonobo): MT-ND5 (P03916; by similarity); MT-ND4L (Q35588; physiological direction left-to-right; by similarity); MT-ND6 (Q9T9W5; by similarity); MT-ND4 (Q9T9W6; by similarity); MT-ND3 (Q9T9W7; by similarity); MT-ND2 (Q9T9X1; by similarity)
- Pan troglodytes (Chimpanzee): MT-ND2 (O21798; by similarity); MT-ND4 (P03906; by similarity); NDUFS1 (Q0MQG2; by similarity); NDUFS2 (Q0MQG5; by similarity); NDUFS3 (Q0MQG8; by similarity); NDUFS7 (Q0MQI0; by similarity); NDUFS8 (Q0MQI3; by similarity); NDUFV1 (Q0MQI6; physiological direction left-to-right; by similarity); NDUFV2 (Q0MQI9; physiological direction left-to-right; by similarity); MT-ND5 (Q35648; by similarity); MT-ND4L (Q37809; physiological direction left-to-right; by similarity); MT-ND6 (Q9T9V6; by similarity); MT-ND3 (Q9T9V8; by similarity); MT-ND1 (Q9T9W3; by similarity)
- Panax ginseng (Korean ginseng): ND3 (P27062)
- Pantholops hodgsonii (Chiru) (Tibetan antelope): MT-ND4L (Q3LR84; physiological direction left-to-right; by similarity)
- Papio hamadryas (Hamadryas baboon): MT-ND5 (Q95885; by similarity); MT-ND6 (Q9ZXX5; by similarity); MT-ND4L (Q9ZXX6; physiological direction left-to-right; by similarity); MT-ND3 (Q9ZXX7; by similarity); MT-ND2 (Q9ZXY3; by similarity); MT-ND1 (Q9ZXY4; by similarity)
- Paracentrotus lividus (Common sea urchin): ND2 (P12771); ND1 (P12772); ND4L (P12773); ND3 (P12774); ND4 (P12775); ND5 (P12776); ND6 (P12777)
- Paradoxurus hermaphroditus (Asian palm civet): MT-ND2 (Q85PQ0; by similarity)
- Paralichthys olivaceus (Bastard halibut) (Hippoglossus olivaceus): MT-ND3 (P92817)
- Paramecium primaurelia: NAD9 (P15601)
- Paramecium tetraurelia: ND1 (P05513); ND2 (P15577); ND3 (P15579); ND4 (P15581); ND5 (P15584); NAD9 (P15600); NAD10 (P15602); NAD7 (P15689)
- Paranyctimene raptor (Unstriped tube-nosed fruit bat): MT-ND2 (Q330A3; by similarity)
- Patellifolia webbiana (Patellaria webbiana) (Beta webbiana): NAD9 (Q34011)
- Patiria pectinifera (Starfish) (Asterina pectinifera): ND3 (P11991); ND4 (P11992); ND5 (P11993); ND1 (P23650); ND6 (Q33817); ND2 (Q33819); ND4L (Q33821)
- Pecten maximus (King scallop) (Pilgrim's clam): ND1 (Q96186)
- Pelomedusa subrufa (African side-necked turtle): MT-ND1 (O79670); MT-ND2 (O79671); MT-ND4 (O79677); MT-ND5 (O79678); MT-ND6 (O79679)
- Perameles gunnii (Eastern barred bandicoot): MT-ND1 (O78710; by similarity); MT-ND4L (Q5QS19; physiological direction left-to-right; by similarity)
- Peromyscus boylii (Brush deermouse) (Hesperomys boylii): MT-ND3 (O21613; by similarity)
- Peromyscus eremicus (Cactus mouse): MT-ND3 (O21604; by similarity)
- Peromyscus gossypinus (Cotton deermouse) (Hesperomys gossypinus): MT-ND3 (Q95881; by similarity)
- Peromyscus maniculatus (North American deer mouse): MT-ND3 (Q95891; by similarity)
- Peromyscus melanotis (Black-eared mouse): MT-ND3 (Q95897; by similarity)
- Peromyscus mexicanus (Mexican deer mouse): MT-ND3 (O21607; by similarity)
- Peromyscus polionotus (Oldfield mouse): MT-ND3 (Q95921; by similarity)
- Peromyscus sejugis (Santa Cruz mouse): MT-ND3 (Q96114; by similarity)
- Peromyscus slevini (Slevin's mouse): MT-ND3 (Q95928; by similarity)
- Peropteryx kappleri (Greater dog-like bat): MT-ND2 (Q330H2; by similarity)
- Peropteryx macrotis (Lesser dog-like bat): MT-ND2 (Q330H1; by similarity)
- Petaurus breviceps (Australian sugar glider): MT-ND4L (Q1MWG5; physiological direction left-to-right; by similarity)
- Petromyzon marinus (Sea lamprey): MT-ND2 (Q35535); MT-ND3 (Q35540); MT-ND4L (Q35541; physiological direction left-to-right; by similarity); MT-ND4 (Q35542); MT-ND5 (Q35543); MT-ND6 (Q35544); MT-ND1 (Q37603)
- Petunia hybrida (Petunia): ND1 (Q01300)
- Phalanger vestitus (Stein's cuscus) (Phalanger interpositus): MT-ND4L (Q1MWD9; physiological direction left-to-right; by similarity)
- Phascogale tapoatafa (Common wambenger): MT-ND4L (Q5QS58; physiological direction left-to-right; by similarity)
- Phascolarctos cinereus (Koala): MT-ND1 (O78706); MT-ND4L (Q1MWJ1; physiological direction left-to-right; by similarity)
- Phataginus tetradactyla (Long-tailed pangolin) (Uromanis tetradactyla): MT-ND1 (O78702; by similarity); MT-ND4L (Q8LWT4; physiological direction left-to-right; by similarity)
- Phoca largha (Spotted seal): MT-ND4L (Q679A5; physiological direction left-to-right; by similarity)
- Phoca vitulina (Harbor seal): MT-ND4L (P68310; physiological direction left-to-right; by similarity); MT-ND1 (Q00505); MT-ND4 (Q00506; by similarity); MT-ND2 (Q00540; by similarity); MT-ND3 (Q00541; by similarity); MT-ND5 (Q00542); MT-ND6 (Q00543; by similarity)
- Phocarctos hookeri (New Zealand sea lion) (Arctocephalus hookeri): MT-ND4L (Q08HI0; physiological direction left-to-right; by similarity)
- Phocoena phocoena (Harbor porpoise): MT-ND4L (Q70RM6; physiological direction left-to-right; by similarity)
- Phodopus sungorus (Striped hairy-footed hamster) (Djungarian hamster): MT-ND3 (O21513; by similarity); MT-ND4L (O21514; physiological direction left-to-right; by similarity); MT-ND4 (O21515; by similarity)
- Phyllostomus elongatus (Lesser spear-nosed bat): MT-ND1 (Q8M892)
- Phyllotis darwinii (Darwin's leaf-eared mouse): MT-ND3 (O21546; by similarity)
- Physeter macrocephalus (Sperm whale) (Physeter catodon): MT-ND4L (Q9MES8; physiological direction left-to-right; by similarity)
- Phytophthora infestans (Potato late blight agent) (Botrytis infestans): ND5 (P50366); ND4L (Q37598)
- Piliocolobus badius (Western red colobus) (Procolobus badius): MT-ND4L (Q15GM1; physiological direction left-to-right; by similarity)
- Pinus sylvestris (Scotch pine): NAD3 (Q36664)
- Pipistrellus abramus (Japanese pipistrelle) (Pipistrellus javanicus abramus): MT-ND4L (Q94YC5; physiological direction left-to-right; by similarity)
- Pisaster ochraceus (Ochre sea star) (Asterias ochracea): ND1 (P24995); ND2 (P24996); ND3 (P24997); NAD4 (P24998); ND5 (P24999); ND4L (P25000)
- Pisum sativum (Garden pea) (Lathyrus oleraceus): NDH5 (Q35639)
- Platanista minor (Indus river dolphin) (Platanista gangetica subsp. minor): MT-ND4L (Q70RU1; physiological direction left-to-right; by similarity)
- Platyrrhinus brachycephalus (Short-headed broad-nosed bat): MT-ND4L (Q1HUZ6; physiological direction left-to-right; by similarity)
- Platyrrhinus dorsalis (Thomas's broad-nosed bat) (Vampyrops dorsalis): MT-ND4L (Q1HUZ9; physiological direction left-to-right; by similarity)
- Platyrrhinus helleri (Heller's broad-nosed bat) (Vampyrops helleri): MT-ND4L (Q1HV02; physiological direction left-to-right; by similarity)
- Podomys floridanus (Florida mouse) (Hesperomys floridanus): MT-ND3 (O21616; by similarity)
- Podospora anserina (strain S / ATCC MYA-4624 / DSM 980 / FGSC 10383) (Pleurage anserina): ND2 (P15578); ND3 (P15580); ND4 (P15582); ND6 (P15959); ND1 (P19041); ND5 (P20679); ND4L (P20680)
- Polypterus ornatipinnis (Ornate bichir): MT-ND2 (Q95910); MT-ND3 (Q95915); MT-ND4L (Q95916; physiological direction left-to-right; by similarity); MT-ND4 (Q95917); MT-ND5 (Q95918); MT-ND6 (Q95919); MT-ND1 (Q96182)
- Pongo abelii (Sumatran orangutan) (Pongo pygmaeus abelii): NDUFS1 (P0CB67; by similarity); NDUFS7 (P0CB83; by similarity); NDUFS8 (P0CB97; by similarity); MT-ND4L (P61795; physiological direction left-to-right; by similarity); MT-ND1 (P92690; by similarity); MT-ND2 (P92691; by similarity); MT-ND3 (P92697; by similarity); MT-ND4 (P92698; by similarity); MT-ND5 (P92699; by similarity); MT-ND6 (P92700; by similarity)
- Pongo pygmaeus (Bornean orangutan): MT-ND4 (P03908; by similarity); MT-ND5 (P03918; by similarity); NDUFS1 (P0CB68; by similarity); NDUFS7 (P0CB84; by similarity); NDUFS8 (P0CB98; by similarity); MT-ND4L (P61796; physiological direction left-to-right; by similarity); NDUFS2 (Q0MQG3; by similarity); NDUFS3 (Q0MQG6; by similarity); NDUFV1 (Q0MQI4; physiological direction left-to-right; by similarity); NDUFV2 (Q0MQI7; physiological direction left-to-right; by similarity); MT-ND6 (Q9T9X3; by similarity); MT-ND3 (Q9T9X5; by similarity); MT-ND2 (Q9T9X8; by similarity); MT-ND1 (Q9T9X9; by similarity)
- Pontoporia blainvillei (Franciscana) (Delphinus blainvillei): MT-ND4L (Q70RR5; physiological direction left-to-right; by similarity)
- Porphyra purpurea (Red seaweed) (Ulva purpurea): NAD3 (O99978)
- Porthidium nasutum (Hognosed pitviper) (Bothrops nasutus): MT-ND4 (O03772)
- Porthidium ophryomegas (Slender hognose viper): MT-ND4 (O03773)
- Potorous tridactylus (Potoroo): MT-ND4L (Q5QS06; physiological direction left-to-right; by similarity)
- Potos flavus (Kinkajou): MT-ND2 (Q2TGY5; by similarity)
- Presbytis melalophos (Mitred leaf monkey) (Sumatran surili): MT-ND4L (Q15GP7; physiological direction left-to-right; by similarity)
- Priodontes maximus (Giant armadillo) (Dasypus maximus): MT-ND1 (Q70Y22)
- Procavia capensis (Rock hyrax): MT-ND4L (Q7Y8J9; physiological direction left-to-right; by similarity)
- Procyon lotor (Raccoon): MT-ND4L (Q3L6Q6; physiological direction left-to-right; by similarity)
- Prolemur simus (Greater bamboo lemur) (Hapalemur simus): MT-ND4L (Q8HC87; physiological direction left-to-right; by similarity)
- Propithecus diadema diadema (Diademed sifaka): MT-ND4L (Q9B8T5; physiological direction left-to-right; by similarity)
- Propithecus tattersalli (Golden-crowned Sifaka) (Tattersall's sifaka): MT-ND4L (Q7ISH5; physiological direction left-to-right; by similarity)
- Protobothrops elegans (Elegant pitviper) (Trimeresurus elegans): MT-ND4 (P92793)
- Protobothrops flavoviridis (Habu) (Trimeresurus flavoviridis): MT-ND4 (P92794)
- Prototheca wickerhamii: ND4 (Q37617); NAD7 (Q37619); NAD9 (Q37622); NAD3 (Q37625); ND6 (Q37626); ND4L (Q37627)
- Pseudocheirus peregrinus (Common ring-tailed possum): MT-ND4L (Q5QS45; physiological direction left-to-right; by similarity)
- Pseudosoriculus fumidus (Taiwanese brown-toothed shrew) (Episoriculus fumidus): MT-ND6 (Q953I3); MT-ND5 (Q953I4; by similarity); MT-ND4L (Q953I6; physiological direction left-to-right; by similarity)
- Pteropus dasymallus (Ryukyu flying fox): MT-ND6 (Q9G6M4; by similarity); MT-ND4L (Q9G6M7; physiological direction left-to-right; by similarity)
- Pteropus pumilus (Little golden-mantled flying fox): MT-ND2 (Q330A0; by similarity)
- Pteropus rodricensis (Rodriguez flying fox): MT-ND2 (Q32ZZ9; by similarity)
- Pteropus scapulatus (Little red flying fox): MT-ND6 (Q9G3S5; by similarity); MT-ND4L (Q9G3S8; physiological direction left-to-right; by similarity)
- Pteropus vampyrus (Large flying fox): MT-ND1 (Q8M899)
- Ptychoramphus aleuticus (Cassin's auklet) (Uria aleutica): MT-ND6 (P43203)
- Puma concolor (Mountain lion) (Felis concolor): MT-ND4L (Q3L6Z6; physiological direction left-to-right; by similarity)
- Pusa caspica (Caspian seal) (Phoca caspica): MT-ND4L (Q08GZ8; physiological direction left-to-right; by similarity)
- Pusa hispida (Ringed seal) (Phoca hispida): MT-ND4L (Q08GV9; physiological direction left-to-right; by similarity)
- Pusa sibirica (Baikal seal) (Phoca sibirica): MT-ND4L (Q08GY5; physiological direction left-to-right; by similarity)
- Pylaiella littoralis (Seaweed) (Conferva littoralis): NAD7 (Q37720)
- Rangifer tarandus (Reindeer) (Cervus tarandus): MT-ND4L (Q2V0A4; physiological direction left-to-right; by similarity)
- Raphanus sativus (Radish) (Raphanus raphanistrum var. sativus): ND3 (P68159)
- Reclinomonas americana: NAD8 (O21233); NAD11 (O21241); NAD7 (O21270); NAD9 (O21271); NAD10 (O21272); NAD3 (O21273)
- Reithrodon auritus (Bunny rat): MT-ND3 (O21569; by similarity)
- Reithrodontomys fulvescens (Fulvous harvest mouse): MT-ND3 (O21592; by similarity)
- Reithrodontomys megalotis (Western harvest mouse) (Reithrodon megalotis): MT-ND3 (O21590; by similarity)
- Rhinoceros unicornis (Greater Indian rhinoceros): MT-ND2 (Q96061; by similarity); MT-ND3 (Q96066; by similarity); MT-ND4L (Q96067; physiological direction left-to-right; by similarity); MT-ND4 (Q96068; by similarity); MT-ND5 (Q96069; by similarity); MT-ND6 (Q96070; by similarity); MT-ND1 (Q96189)
- Rhinolophus monoceros (Formosan lesser horseshoe bat): MT-ND4L (Q7I5M1; physiological direction left-to-right; by similarity); MT-ND6 (Q94VK5)
- Rhinolophus pumilus (Horseshoe bat): MT-ND4L (Q94N24; physiological direction left-to-right; by similarity); MT-ND3 (Q94P36; by similarity)
- Rhinophylla pumilio (Dwarf little fruit bat): MT-ND4L (Q1HV56; physiological direction left-to-right; by similarity)
- Rhipicephalus sanguineus (Brown dog tick) (Ixodes sanguineus): ND2 (O99817); ND3 (O99823); ND1 (O99824); ND4 (O99825); ND4L (O99826); ND6 (O99827); ND5 (Q9ZYM7)
- Rhizopus oryzae (Mucormycosis agent) (Rhizopus arrhizus var. delemar): ND2 (Q3T4F3)
- Rhizopus stolonifer (Rhizopus nigricans): ND5 (P50367)
- Rhyncholestes raphanurus (Chilean shrew opossum): MT-ND4L (Q70XJ0; physiological direction left-to-right; by similarity)
- Rhynchonycteris naso (Brazilian long-nosed bat) (Vespertilio naso): MT-ND2 (Q330H0; by similarity)
- Rousettus aegyptiacus (Egyptian fruit bat) (Pteropus aegyptiacus): MT-ND4L (Q401Y8; physiological direction left-to-right; by similarity)
- Rousettus amplexicaudatus (Common rousette) (Pteropus amplexicaudatus): MT-ND5 (Q76LN2; by similarity)
- Rusa unicolor swinhoei (Formosan sambar) (Cervus unicolor swinhoei): MT-ND4L (Q09EG3; physiological direction left-to-right; by similarity)
- Saccopteryx bilineata (Greater white-lined bat): MT-ND2 (Q330G9; by similarity)
- Saccopteryx leptura (Lesser sac-winged bat) (Lesser white-lined bat): MT-ND2 (Q330G8; by similarity)
- Saguinus leucopus (Silvery-brown bare-face tamarin): MT-ND1 (Q53AV2; by similarity)
- Saguinus oedipus (Cotton-top tamarin) (Oedipomidas oedipus): MT-ND1 (O78694; by similarity)
- Salmo salar (Atlantic salmon): MT-ND2 (Q35924); MT-ND3 (Q35929); MT-ND1 (Q37676); MT-ND6 (Q9ZZM2); MT-ND5 (Q9ZZM3); MT-ND4 (Q9ZZM4); MT-ND4L (Q9ZZM5; physiological direction left-to-right; by similarity)
- Salmo trutta (Brown trout): MT-ND3 (O03252)
- Sapajus apella (Brown-capped capuchin) (Cebus apella): MT-ND1 (O78695)
- Sarcophilus harrisii (Tasmanian devil) (Sarcophilus laniarius): MT-ND1 (O78711; by similarity)
- Sarcophyton glaucum (Toadstool umbrella leather coral): ND6 (O63849); ND3 (O63850); ND4L (O63851)
- Schizophyllum commune (Split gill fungus): ND5 (P50368); ND4L (Q94ZI2)
- Scotinomys teguina (Alston's brown mouse) (Hesperomys teguina): MT-ND3 (O21581; by similarity)
- Scyliorhinus canicula (Small-spotted catshark) (Squalus canicula): MT-ND1 (O21408); MT-ND2 (O21409); MT-ND3 (O79408); MT-ND4L (O79409; physiological direction left-to-right; by similarity); MTND4 (O79410); MT-ND5 (O79411); MT-ND6 (O79412)
- Semnopithecus entellus (Northern plains gray langur) (Presbytis entellus): MT-ND4L (Q15GS3; physiological direction left-to-right; by similarity)
- Sibirionetta formosa (Baikal teal) (Anas formosa): MT-ND2 (O63775)
- Sigmodon hispidus (Hispid cotton rat): MT-ND3 (O21566; by similarity); MT-ND4L (O21567; physiological direction left-to-right; by similarity)
- Sigmodon ochrognathus (Yellow-nosed cotton rat): MT-ND3 (O21563; by similarity)
- Simulium vittatum (Striped black fly): ND1 (P50659); ND4 (P50660)
- Sistrurus miliarius (Pigmy rattlesnake) (Crotalus miliarius): MT-ND4 (O03778)
- Sminthopsis crassicaudata (Fat-tailed dunnart) (Phascogale crassicaudata): MT-ND1 (O78715); MT-ND4L (Q32US1; physiological direction left-to-right; by similarity)
- Sminthopsis douglasi (Julia creek dunnart): MT-ND4L (Q5QS84; physiological direction left-to-right; by similarity)
- Sminthopsis macroura (Stripe-faced dunnart): MT-ND1 (O78712)
- Solanum tuberosum (Potato): ND3 (O99869); NAD9 (P80261); (P80262); (P80263); NAD7 (P80264); (P80268); (P80269); (P80729); (P80730); (P80731); (Q43644); (Q43844)
- Sorex unguiculatus (Long-clawed shrew): MT-ND4L (Q94YD6; physiological direction left-to-right; by similarity)
- Squalus acanthias (Spiny dogfish): MT-ND6 (Q9ZZ43); MT-ND5 (Q9ZZ44); MT-ND4 (Q9ZZ45); MT-ND4L (Q9ZZ46; physiological direction left-to-right; by similarity); MT-ND3 (Q9ZZ47); MT-ND2 (Q9ZZ53); MT-ND1 (Q9ZZ54)
- Stenoderma rufum (Red fruit bat) (Desmarest's red fig-eating bat): MT-ND4L (Q1HV53; physiological direction left-to-right; by similarity)
- Strongylocentrotus purpuratus (Purple sea urchin): ND1 (P15548); ND2 (P15549); ND3 (P15550); ND4 (P15551); ND5 (P15552); ND6 (P15553); ND4L (P15554)
- Struthio camelus (Common ostrich): MT-ND1 (O21397); MT-ND2 (O21398); MT-ND4L (O21405; physiological direction left-to-right; by similarity); MT-ND4 (O21406); MT-ND6 (O21407); MT-ND3 (O79102); MT-ND5 (Q35813)
- Sturnira lilium (Lesser yellow-shouldered bat): MT-ND4L (Q1HV59; physiological direction left-to-right; by similarity)
- Suncus etruscus (Etruscan shrew) (White-toothed pygmy shrew): MT-ND2 (Q2TQ12)
- Suncus megalurus (Climbing shrew) (Sylvisorex megalura): MT-ND2 (Q2TQ18; by similarity)
- Suricata suricatta (Meerkat): MT-ND2 (Q85PQ2)
- Sus scrofa (Pig): MT-ND1 (O79874; by similarity); MT-ND2 (O79875; by similarity); MT-ND3 (O79880; by similarity); MT-ND4 (O79881; by similarity); MT-ND6 (O79882; by similarity); MT-ND4L (P56632; physiological direction left-to-right; by similarity); MT-ND5 (Q9TDR1; by similarity)
- Syconycteris australis (Southern blossom bat): MT-ND2 (Q32ZZ5; by similarity)
- Sylvisorex granti (Grant's forest shrew): MT-ND2 (Q2TQ17; by similarity)
- Sylvisorex johnstoni (Johnston's forest shrew): MT-ND2 (Q2TQ20; by similarity)
- Sylvisorex lunaris (Moon forest shrew): MT-ND2 (Q2TQ19; by similarity)
- Sylvisorex ollula (Greater forest shrew): MT-ND2 (Q2TQ15; by similarity)
- Symphalangus syndactylus (Siamang) (Hylobates syndactylus): MT-ND2 (Q34799; by similarity)
- Synthliboramphus antiquus (Ancient murrelet): MT-ND6 (P43204)
- Synthliboramphus hypoleucus (Guadalupe murrelet): MT-ND6 (P43205)
- Synthliboramphus wumizusume (Japanese murrelet) (Uria wumizusume): MT-ND6 (P43206)
- Tachyglossus aculeatus aculeatus (Southeast Australian short-beaked echidna): MT-ND1 (O78714); MT-ND6 (Q8W9G2; by similarity); MT-ND4 (Q8W9G4)
- Tadarida insignis (Oriental free-tailed bat): MT-ND1 (Q8M888)
- Talaromyces marneffei (Penicillium marneffei): nad5 (Q6V9D9); nd4L (Q6V9E0)
- Talpa europaea (European mole): MT-ND4L (Q9MJA8; physiological direction left-to-right; by similarity)
- Tamandua tetradactyla (Southern anteater) (Myrmecophaga tetradactyla): MT-ND1 (O78699); MT-ND4L (Q8LWN4; physiological direction left-to-right; by similarity)
- Tamias sibiricus (Siberian chipmunk) (Eutamias sibiricus): MT-ND1 (O78698)
- Taphozous melanopogon (Black-bearded tomb bat): MT-ND1 (Q8M894)
- Tarsipes rostratus (Honey possum): MT-ND4L (Q5QS71; physiological direction left-to-right; by similarity)
- Taxidea taxus (American badger) (Ursus taxus): MT-ND4L (Q3L6R7; physiological direction left-to-right; by similarity)
- Tetraodon nigroviridis (Spotted green pufferfish) (Chelonodon nigroviridis): MT-ND6 (Q4JQH6); MT-ND5 (Q4JQH7); MT-ND4 (Q4JQH8); MT-ND4L (Q4JQH9; physiological direction left-to-right; by similarity); MT-ND3 (Q4JQI0); MT-ND2 (Q4JQI6); MT-ND1 (Q4JQI7)
- Tetraselmis subcordiformis (Marine green alga) (Carteria subcordiformis): ND3 (Q36518)
- Thermus thermophilus (strain ATCC 27634 / DSM 579 / HB8): nox (Q60049)
- Thoopterus nigrescens (Swift fruit bat) (Cynopterus marginatus nigrescens): MT-ND2 (Q32ZZ4; by similarity)
- Thylamys elegans (Elegant fat-tailed mouse opossum): MT-ND4L (Q70XG4; physiological direction left-to-right; by similarity)
- Thymallus arcticus (Arctic grayling) (Salmo arcticus): MT-ND1 (O48358)
- Thyroptera tricolor (Spix's disk-winged bat): MT-ND2 (Q330B2; by similarity)
- Tolypeutes matacus (Southern three-banded armadillo): MT-ND1 (Q70Y23)
- Trachypithecus obscurus (Dusky leaf-monkey) (Presbytis obscura): MT-ND4L (Q5BU90; physiological direction left-to-right; by similarity)
- Trachypithecus poliocephalus (White-headed langur) (Presbytis leucocephalus): MT-ND4L (O21787; physiological direction left-to-right; by similarity)
- Trichoderma reesei (Filamentous fungus) (Hypocrea jecorina): nd5 (Q8SHP7); ND4L (Q8SHP8)
- Trichophyton rubrum (Athlete's foot fungus) (Epidermophyton rubrum): ND5 (Q01561); ND4L (Q01562); ND4 (Q36834); ND6 (Q36836); ND1 (Q9ZZ38)
- Trichosurus vulpecula (Brush-tailed possum): MT-ND1 (O78707); MT-ND4L (Q952R8; physiological direction left-to-right; by similarity)
- Trimeresurus albolabris (White-lipped pit viper) (Cryptelytrops albolabris): MT-ND4 (O03780)
- Trimeresurus cantori (Cantor's pit viper) (Cryptelytrops cantori): MT-ND4 (O03792)
- Trimeresurus stejnegeri (Chinese green tree viper) (Viridovipera stejnegeri): MT-ND4 (P92759)
- Trimorphomyces papilionaceus (Jelly fungus): ND4L (Q36832)
- Triticum aestivum (Wheat): ND4 (P27572); ND3 (P60160); ND1 (Q01148); ND6 (Q02500); ND5 (Q37680)
- Tropidolaemus wagleri (Wagler's pit viper) (Trimeresurus wagleri): MT-ND4 (O03807)
- Trypanosoma brucei brucei: ND5 (P04540); NAD7 (P21301); M-ISP1 (P30826); NDHK (Q26783)
- Uria aalge (Common mure) (Colymbus aalge): MT-ND6 (P43207)
- Uria lomvia (Thick-billed murre): MT-ND6 (P43208)
- Uroderma bilobatum (Tent-making bat): MT-ND4L (Q1HV11; physiological direction left-to-right; by similarity)
- Urotrichus talpoides (Japanese shrew mole): MT-ND6 (Q7Y8D2; by similarity); MT-ND4L (Q7Y8D5; physiological direction left-to-right; by similarity)
- Ursus americanus (American black bear) (Euarctos americanus): MT-ND4L (Q8SJJ1; physiological direction left-to-right; by similarity)
- Ursus arctos (Brown bear) (Grizzly bear): MT-ND4L (Q8SJH9; physiological direction left-to-right; by similarity)
- Ursus maritimus (Polar bear) (Thalarctos maritimus): MT-ND4L (Q8SJG7; physiological direction left-to-right; by similarity)
- Urva javanica (Javan mongoose) (Herpestes javanicus): MT-ND4L (Q5I195; physiological direction left-to-right; by similarity)
- Vampyressa bidens (Bidentate yellow-eared bat) (Vampyriscus bidens): MT-ND4L (Q1HV29; physiological direction left-to-right; by similarity)
- Vampyressa brocki (Brock's yellow-eared bat): MT-ND4L (Q1HV23; physiological direction left-to-right; by similarity)
- Vampyressa melissa (Melissa's yellow-eared bat): MT-ND4L (Q1HUX8; physiological direction left-to-right; by similarity)
- Vampyressa pusilla (Southern little yellow-eared bat): MT-ND4L (Q1HUX2; physiological direction left-to-right; by similarity)
- Vampyressa thyone (Northern little yellow-eared bat): MT-ND4L (Q1HUW0; physiological direction left-to-right; by similarity)
- Vampyriscus nymphaeus (Striped yellow-eared bat) (Vampyressa nymphaea): MT-ND4L (Q1HV14; physiological direction left-to-right; by similarity)
- Vampyrodes caraccioli (Great stripe-faced bat): MT-ND4L (Q1HV05; physiological direction left-to-right; by similarity)
- Varanus baritji (Black-spotted ridge-tailed monitor) (Varanus insulanicus baritji): MT-ND2 (Q94VJ9); MT-ND1 (Q94VK0)
- Varanus dumerilii (Dumeril's monitor): MT-ND1 (Q94YT7)
- Varanus flavescens (Yellow monitor) (Monitor flavescens): MT-ND1 (Q94VI4)
- Varanus jobiensis (Peach throat monitor): MT-ND1 (Q94VF8)
- Varanus melinus (Quince monitor lizard): MT-ND2 (Q94VE5)
- Varanus nebulosus (Clouded monitor) (Varanus bengalensis nebulosus): MT-ND2 (Q94VJ5)
- Varanus rudicollis (Rough-necked monitor lizard): MT-ND1 (Q94VC3)
- Varanus timorensis (Timor monitor): MT-ND2 (Q94V92)
- Varecia rubra (Red ruffed lemur) (Varecia variegata rubra): MT-ND4L (Q8HBG2; physiological direction left-to-right; by similarity)
- Varecia variegata variegata (Black and white ruffed lemur): MT-ND4L (Q8HBG1; physiological direction left-to-right; by similarity)
- Vicugna pacos (Alpaca) (Lama pacos): MT-ND4L (Q9MEI2; physiological direction left-to-right; by similarity)
- Viverra tangalunga (Malayan civet): MT-ND2 (Q85PQ1; by similarity)
- Vombatus ursinus (Common wombat): MT-ND1 (O78708); MT-ND4L (Q8W9B6; physiological direction left-to-right; by similarity)
- Vulpes lagopus (Arctic fox) (Alopex lagopus): MT-ND4L (Q3L6X2; physiological direction left-to-right; by similarity)
- Vulpes vulpes (Red fox): MT-ND4L (Q08GU6; physiological direction left-to-right; by similarity); MT-ND2 (Q534D9; by similarity)
- Wickerhamomyces canadensis (Yeast) (Pichia canadensis): ND1 (P48901); ND2 (P48906); ND3 (P48913); ND4 (P48917); ND6 (P48927); ND4L (Q36903); ND5 (Q37024)
- Xenopus laevis (African clawed frog): mt-nd1 (P03890; by similarity); mt-nd2 (P03894; by similarity); mt-nd3 (P03900); mt-nd4l (P03904; physiological direction left-to-right; by similarity); mt-nd4 (P03912); mt-nd5 (P03922; by similarity); mt-nd6 (P03927; by similarity)
- Yarrowia lipolytica (strain CLIB 122 / E 150) (Yeast) (Candida lipolytica): ND3 (Q9B6C7); ND2 (Q9B6C8); ND5 (Q9B6D3); ND4L (Q9B6D4); ND4 (Q9B6D6); ND1 (Q9B6E8); ND6 (Q9B6E9)
- Zaedyus pichiy (Pichi) (Darwin's armadillo): MT-ND1 (Q70Y24; by similarity)
- Zaglossus bruijni (Western long-beaked echidna): MT-ND1 (O78713; by similarity); MT-ND4 (Q5ZNA1); MT-ND4L (Q5ZNA2; physiological direction left-to-right; by similarity)
- Zalophus californianus (California sealion): MT-ND4L (Q08HK6; physiological direction left-to-right; by similarity)
- Zea mays (Maize): ND3 (P16265); ND5 (Q36284)
- Ziphius cavirostris (Cuvier's beaked whale) (Goose-beaked whale): MT-ND4L (Q69B86; physiological direction left-to-right; by similarity)

Literature: PMID:22392981, PMID:9446680, PMID:20595580, PMID:17274631, PMID:20505720

Enzyme classification: EC 7.1.1.2, NADH:ubiquinone reductase (H(+)-translocating)
Gene Ontology function: GO:0008137 NADH dehydrogenase (ubiquinone) activity
Cross-references: EcoCyc NADH-DEHYDROG-A-RXN; MetaCyc NADH-DEHYDROG-A-RXN; KEGG R11945
Rhea entry RHEA:29091. (part 3 of 3)
